# The Outer Membrane Lipopolysaccharide Export Porin (LPS-EP) Family (TC 1.B.42)

Transporter Classification Database family. Class 1: Channels/Pores; subclass 1.B: β-Barrel Porins. Superfamily: Outer Membrane Pore-forming Protein I (OMPP-I) Superfamily.

Lipopolysaccharides (LPSs) coat the outer surfaces of the outer membranes of Gram-negative bacteria. LPS is synthesized in the bacterial inner membrane. The lipid A-core region and the O-antigen side chain are synthesized and transported separately to the outer periplasmic surface of the inner membrane where the O-antigen chain is ligated to the lipid A core. The fully assembled LPS is then transported to the outer surface of the outer membrane. The proteins that appears to catalyze this transport process includes a large, essential, outer membrane protein which when defective results in formation of aberrant membranes. It has been called 'increased membrane permeability' (Imp) or 'organic solvent tolerance protein' (OstA). Mutants defective for this protein in Neisseria meningitidis are viable but produce reduced amounts of LPS. That which is produced is restricted to the periplasmic space. This protein is highly conserved among Gram-negative bacteria.

The LptB2FG proteins form an ATP-binding cassette (ABC) transporter that uses energy from ATP hydrolysis in the cytoplasm to facilitate extraction of LPS from the outer face of the cytoplasmic membrane prior to transport to the cell surface. Simpson et al. 2016 identified residues at the interface between the ATPase and the transmembrane domains of this heteromeric ABC complex that are important for LPS transport. Transport involves a stable association between the inner (LptBFG) and outer (LptDE) membrane components, supporting a mechanism in which lipopolysaccharide molecules are pushed one after the other across a protein bridge (LptCA) that connects the inner and outer membranes (Sherman et al. 2018). Lipopolysaccharide transport involves long-range coupling between cytoplasmic and periplasmic domains of the LptB2FGC extractor (Lundstedt et al. 2020).

The Lpt system consists of seven known LPS transport proteins (LptA-G) spanning from the cytoplasm to the cell surface. Imp (OstA or LptD) of E. coli forms a complex with another essential protein, RlpB (LptE) (Takase et al., 1987). LptD contains a soluble N-terminal domain and a C-terminal transmembrane domain. LptE stabilizes LptD by interacting strongly with the C-terminal domain of LptD. LptE binds LPS specifically and may serve as a substrate recognition site at the OM (Chng et al., 2010). RlpB is a rare lipoprotein that is essential for viability and for transport of LPS to the outer surface of the outer membrane (Wu et al., 2006). The seven proteins required for LPS export have been reported to form a transenvelope complex spanning the peptidoglycan layer as well as the two membranes of the Gram-negative envelope (Chng et al., 2010b). The complex that inserts lipopolysaccharide into the bacterial outer membrane forms a two-protein plug-and-barrel, where LptD is the outer membrane barrel, and LptE is the plug (Freinkman et al., 2011). The periplasmic component, LptA is able to form a stable complex with the inner membrane anchored LptC but does not interact with the outer membrane anchored LptE (Bowyer et al., 2011). The LptC component of the LptBFGC complex may act as a dock for LptA, allowing it to bind LPS after it has been assembled at the inner membrane. That no interaction between LptA and LptE has been observed supports the theory that LptA binds LptD in the LptDE homodimeric complex at the outer membrane.

LptD shows cation selectivity and has an estimated pore diameter of 1.8 nm. Addition of Lipid A induces a transition of the open state to a sub-conductance state with two independent off-rates, which suggests that LptD is able to bind and transport lipid A. LptD proteins of different bacteria all have periplasmic N-terminal domains and C-terminal barrel regions. The latter show distinct sequence properties, particularly in LptD proteins of cyanobacteria, and this specific domain can be found in plant proteins as well. LptD from Anabaena sp. PCC 7120 can also transport Lipid A (Haarmann et al., 2010).

To date, the only proteins implicated in LPS transport are MsbA (TC# 3.A.1.106), responsible for LPS flipping across the inner membrane, and the Imp/RlpB complex, involved in LPS targeting to the OM. Two additional Escherichia coli essential genes, yhbN and yhbG, renamed lptA and lptB, respectively, participate in LPS biogenesis (Sperandeo et al., 2007). Mutants depleted of LptA and/or LptB not only produce an anomalous LPS form, but also are defective in LPS transport to the OM and accumulate de novo-synthesized LPS in a novel membrane fraction of intermediate density between the inner membrane (IM) and the OM. LptA is located in the periplasm, and expression of the lptA-lptB operon is controlled by the extracytoplasmic σ factor RpoE. LptA and LptB are implicated in the transport of LPS from the IM to the OM of E. coli, possibly together with Imp/RlpB. A unique LptA structure reported by Suits et al (2008) represents a novel fold, consisting of 16 consecutive antiparallel beta-strands, folded to resemble a slightly twisted β-jellyroll. Each LptA molecule interacts with an adjacent LptA molecule in a head-to-tail fashion to resemble long fibers.

OstA (Imp) homologues have been shown to play a role in outer membrane biogenesis. Bioinformatic analyses of these proteins in organisms with fully sequenced genomes reveal that these proteins occur only in bacteria with two membranes. Two OstA types were identified, large OstAs (L; 812 ± 94 residues) and small OstAs (S; 181 ± 25 residues) (Hu and Saier, 2006). S possesses only the OstA domain while L has this domain plus a larger nonhomologous OstA-C domain. Bacteria lacking both S and L proteins were primarily restricted to reduced genome size pathogens and symbionts. Several of these bacteria appear to also have incomplete sets of genes required for the biosynthesis of typical Gram-negative bacterial lipopolysaccharide (LPS). Phylogenetic analyses of both S and L homologues showed that they generally follow the phylogenies of the 16S rRNAs from the same organisms with few exceptions. They may comprise two orthologous sets of proteins that together facilitate a single unified function. While most organisms possess a single L and a single S, those lacking S but possessing L are more numerous than those lacking L but possessing S. Based on these findings, is was suggested that the L and S proteins normally act together in macromolecular insertion, (1) they are important for proper LPS assembly in the outer leaflet of the outer membrane, (2) they function specifically to export LPS to the outer leaflet, and (3) L provides a primary function while S provides an important auxiliary function (Hu and Saier, 2006).

There are at least 5 proteins that may make up the machinery for transport from the periplasmic surface of the inner membrane to the outer surface of the outer membrane. The four that have been known for some time were called (1) OstA(L) or Imp (Hu and Saier, 2006) (an outer membrane protein), (2) RlpB, a LPS-assembly lipoprotein discussed above, (3) OstA(S) or LptA (a periplasmic protein showing homology to part of OstA(L)), and (4) LptB, a presumed cytoplasmic ATPase, homologous to ATPases of the ABC superfamily (Hu and Saier, 2006; Sperandeo et al., 2006). Sperandeo et al. (2008) have identified a fifth component, and have provided a uniform nomenclature of the complex. While the inner membrane (IM) transport protein MsbA, is responsible for flipping LPS across the IM, five components of the LPS transport machinery downstream of MsbA have been identified. These are: The OM protein complex LptD/LptE (formerly Imp/RlpB, respectively), the periplasmic LptA protein, the IM associated cytoplasmic ABC protein LptB, and LptC (formerly YrbK), an essential IM component of the LPS transport machinery. Depletion of any of the above proteins leads to common phenotypes i) appearance of abnormal membrane structures in the periplasm; ii) accumulation of de novo synthesized LPS in two membrane fractions with lower density than the OM; iii) accumulation of a modified LPS, which is ligated to repeating units of colanic acid in the outer leaflet of IM. Thus, LptA, LptB, LptC, LptD and LptE operate in the LPS assembly pathway (Sperandeo et al., 2008). The LptA protein of Escherichia coli is a periplasmic lipid A binding protein involved in the lipopolysaccharide export pathway (Tran et al., 2008).

E. coli contains two proteins, previously of unknown function called YjgP and YjgQ. They are about 350aas long and have 6TMSs in a 3+3 arrangement, where the two 3TMS units are separated by a large hydrophilic domain (150 residues, including an OstA domain). They are found mainly in Gram-negative bacteria and are annotated as 'putative permease protein'. The YjgPQ proteins have over a thousand sequenced homologues present in prokaryotes. The first transmembrane domain is COG0795. Although YjgP and YjgQ have the same topology, they are substantially sequence divergent.

The two essential Escherichia coli IM proteins, YjgP and YjgQ, are required for the transport of LPS to the cell surface (Ruiz et al., 2008). These two proteins, have been renamed LptF and LptG, respectively. They are the missing transmembrane components of the ABC transporter that, together with LptB, functions to extract LPS from the IM en route to the OM (Ruiz et al., 2008). However Narita and Tokuda (2009) have concluded that LptBFGC comprise an ABC transpoter (3.A.1) that is required in outer membrance lipopolysaccharide sorting. While LptB is homologous to the ATP hydrolyzing subunits of ABC transporters, LptF (COG0795), LptG (COG0795) and LptC (DUF1239) are not demonstrably homologous to ABC type subunits. This raises some doubt but does not negate the evidence.

LptA-G (1.B.42.1.2) form a bridge between the inner and outer membranes of gram-negative bacteria. Freinkman et al. (2012) used in vivo photo-cross-linking to reveal the specific protein-protein interaction sites that give rise to the Lpt bridge and also showed that the formation of this transenvelope bridge cannot proceed before the correct assembly of the LPS translocon in the OM. This ordered sequence of events may ensure that LPS is never transported to the OM if it cannot be translocated across it to the cell surface.

LptD translocates LPS from the periplasm across the outer membrane (OM). In E. coli, this protein contains two disulfide bonds and forms the OM LPS translocon with the lipoprotein LptE. Chng et al. (2012) identified seven in vivo states on the oxidative folding pathway of LptD. Proper assembly involved a nonfunctional intermediate containing nonnative disulfides. Intermediate formation required the oxidase DsbA, and subsequent maturation to the active form with native disulfides was triggered by LptE. Thus, disulfide bond-dependent protein folding of LptD requires the proper assembly of a two-protein complex in order to promote disulfide bond rearrangement (Chng et al., 2012).

The transport reaction catalyzed by the Lpt complex is:

LPS (inner membrane) LPS (outer membrane)